Glycine and Serine Metabolism in Escherichia coli IAI1
Subsystem of iECIAI1_1343, a genome-scale metabolic model of Escherichia coli IAI1. It holds 14 reactions and 14 genes.
The model file names no subsystems; reactions are grouped by the subsystem or pathway that their identifiers have in BiGG, VMH, KEGG or MetaCyc, so a group may be only a fragment of its pathway.

- 3-Phospho-D-glycerate + Nicotinamide adenine dinucleotide => 3-Phosphohydroxypyruvate + H+ + Nicotinamide adenine dinucleotide - reduced in the cytosol. Phosphoglycerate dehydrogenase (EC 1.1.1.95), encoded by serA [ECIAI1_3032].
- 3-Phosphohydroxypyruvate + L-Glutamate => 2-Oxoglutarate + O-Phospho-L-serine in the cytosol. Phosphoserine transaminase (EC 2.6.1.52), encoded by serC [ECIAI1_0947].
- H2O + O-Phospho-L-serine => Phosphate + L-Serine in the cytosol. Phosphoserine phosphatase (L-serine) (EC 3.1.3.3), encoded by serB [ECIAI1_4611].
- Nicotinamide adenine dinucleotide phosphate + L-Serine <=> 2-Aminomalonate semialdehyde + H+ + Nicotinamide adenine dinucleotide phosphate - reduced in the cytosol. L-serine dehydrogenase (EC 1.1.1.276), encoded by ydfG [ECIAI1_1558].
- Nicotinamide adenine dinucleotide phosphate + D-Serine <=> 2-Aminomalonate semialdehyde + H+ + Nicotinamide adenine dinucleotide phosphate - reduced in the cytosol. D-serine dehydrogenase, encoded by ydfG [ECIAI1_1558].
- L-Serine => Ammonium + Pyruvate in the cytosol. L-serine deaminase (EC 4.3.1.15, 4.3.1.19, 4.3.1.17), encoded by sdaB [ECIAI1_2907] or sdaA [ECIAI1_1883] or sdaA [ECIAI1_1883] or tnaA [ECIAI1_3887].
- L-Serine + 5,6,7,8-Tetrahydrofolate <=> Glycine + H2O + 5,10-Methylenetetrahydrofolate in the cytosol. Glycine hydroxymethyltransferase, reversible (EC 2.1.2.1), encoded by glyA [ECIAI1_2604].
- Acetyl-CoA + Glycine <=> L-2-Amino-3-oxobutanoate + Coenzyme A in the cytosol. Glycine C-acetyltransferase (EC 2.3.1.29, 2.3.1.37), encoded by kbl [ECIAI1_3790].
- ATP C10H12N5O13P3 + (R)-Glycerate => D-Glycerate 2-phosphate + ADP C10H12N5O10P2 + H+ in the cytosol. Glycerate kinase (EC 2.7.1.31, 2.7.1.165), encoded by garK [ECIAI1_3272].
- N-Methyltryptophan + H2O + O2 => Formaldehyde + Hydrogen peroxide + L-Tryptophan in the cytosol. N-methyltryptophan oxidase (EC 1.5.3.2), encoded by solA [ECIAI1_1094].
- H2O + O-Phospho-L-serine => Phosphate + L-Serine in the periplasm. Phospho-L-serine phosphatase (periplasmic) (EC 3.1.3.3), encoded by aphA [ECIAI1_4287].
- H2O + O2 + Sarcosine C3H7NO2 => Formaldehyde + Glycine + Hydrogen peroxide in the cytosol. Sarcosine oxidase (EC 1.5.3.1), encoded by solA [ECIAI1_1094].
- D-Serine => Ammonium + Pyruvate in the cytosol. D-serine deaminase (EC 4.3.1.18), encoded by dsdA [ECIAI1_2431].
- Nicotinamide adenine dinucleotide + L-Threonine => L-2-Amino-3-oxobutanoate + H+ + Nicotinamide adenine dinucleotide - reduced in the cytosol. L-threonine dehydrogenase (EC 1.1.1.103), encoded by tdh [ECIAI1_3789].

Genes: kbl, serA, serC, serB, ydfG, sdaB, sdaA, tnaA, glyA, garK, solA, aphA, dsdA, tdh